EC 5.4.99.11: isomaltulose synthase

Reaction catalysed:
- sucrose = 6-O-alpha-D-glucopyranosyl-D-fructose
Other names: isomaltulose synthetase; sucrose glucosylmutase
Comments:
- Simultaneously produces isomaltulose (6-O-alpha-D-glucopyranosyl-D-fructose) and smaller amounts of trehalulose (1-O-alpha-D-glucopyranosyl-beta-D-fructose) from sucrose.
- Formerly EC 5.4.99.10.
Class: Isomerases (EC 5.-.-.-) > Intramolecular transferases (EC 5.4.-.-) > Transferring other groups (EC 5.4.99.-)
Rhea reactions: sucrose = 6-O-alpha-D-glucopyranosyl-D-fructose (RHEA:24032); sucrose = trehalulose (RHEA:32951)

Swiss-Prot proteins (1 in 1 organisms):
- Klebsiella variicola: palI (Q8KR84)
